# Metabolic pathways (part 4 of 40)
KEGG reference pathway map01100

N-glycan precursor biosynthesis (module M00055):
Step 4: (GlcNAc)2 (Man)1 (PP-Dol)1 <=> (GlcNAc)2 (Man)2 (PP-Dol)1. Reaction R05973: GDP-D-mannose + G00003 <=> GDP + G00004 [EC 2.4.1.132]. Catalysed by alpha-1,3/alpha-1,6-mannosyltransferase (ALG2, K03843).
Step 5: (GlcNAc)2 (Man)2 (PP-Dol)1 <=> (GlcNAc)2 (Man)3 (PP-Dol)1. Reaction R06238: GDP-D-mannose + G00004 <=> GDP + G00005 [EC 2.4.1.257]. Catalysed by alpha-1,3/alpha-1,6-mannosyltransferase (ALG2, K03843).
Step 6: (GlcNAc)2 (Man)3 (PP-Dol)1 <=> (GlcNAc)2 (Man)4 (PP-Dol)1. Reaction R06127: G00005 + GDP-D-mannose <=> G10526 + GDP [EC 2.4.1.131]. Catalysed by alpha-1,2-mannosyltransferase (ALG11, K03844).
Step 7: (GlcNAc)2 (Man)4 (PP-Dol)1 <=> (GlcNAc)2 (Man)5 (PP-Dol)1. Reaction R06128: G10526 + GDP-D-mannose <=> G00006 + GDP [EC 2.4.1.131]. Catalysed by alpha-1,2-mannosyltransferase (ALG11, K03844).
Step 8: (GlcNAc)2 (Man)5 (PP-Dol)1 <=> (GlcNAc)2 (Man)6 (PP-Dol)1. Reaction R06258: Dolichyl phosphate D-mannose + G00006 <=> Dolichyl phosphate + G10595 [EC 2.4.1.258]. Catalysed by alpha-1,3-mannosyltransferase (ALG3, K03845).
Step 9: (GlcNAc)2 (Man)6 (PP-Dol)1 <=> (GlcNAc)2 (Man)7 (PP-Dol)1. Reaction R06259: Dolichyl phosphate D-mannose + G10595 <=> Dolichyl phosphate + G10596 [EC 2.4.1.259]. Catalysed by alpha-1,2-mannosyltransferase (ALG9, K03846).
Step 10: (GlcNAc)2 (Man)7 (PP-Dol)1 <=> (GlcNAc)2 (Man)8 (PP-Dol)1. Reaction R06260: Dolichyl phosphate D-mannose + G10596 <=> Dolichyl phosphate + G10597 [EC 2.4.1.260]. Catalysed by alpha-1,6-mannosyltransferase (ALG12, K03847).
Step 11: (GlcNAc)2 (Man)8 (PP-Dol)1 <=> (GlcNAc)2 (Man)9 (PP-Dol)1. Reaction R06261: Dolichyl phosphate D-mannose + G10597 <=> Dolichyl phosphate + G00007 [EC 2.4.1.261]. Catalysed by alpha-1,2-mannosyltransferase (ALG9, K03846).
Step 12: From the substrate of step 1: Dolichyl phosphate <=> Dolichyl beta-D-glucosyl phosphate. Reaction R01005: UDP-glucose + Dolichyl phosphate <=> UDP + Dolichyl beta-D-glucosyl phosphate [EC 2.4.1.117]. Catalysed by dolichyl-phosphate beta-glucosyltransferase (ALG5, K00729).
Step 13: Dolichyl beta-D-glucosyl phosphate + (GlcNAc)2 (Man)9 (PP-Dol)1 <=> (Glc)1 (GlcNAc)2 (Man)9 (PP-Dol)1. Reaction R06262: Dolichyl D-glucosyl phosphate + G00007 <=> Dolichyl phosphate + G10598 [EC 2.4.1.267]. Catalysed by alpha-1,3-glucosyltransferase (ALG6, K03848).
Step 14: (Glc)1 (GlcNAc)2 (Man)9 (PP-Dol)1 <=> (Glc)2 (GlcNAc)2 (Man)9 (PP-Dol)1. Reaction R06263: Dolichyl D-glucosyl phosphate + G10598 <=> Dolichyl phosphate + G10599 [EC 2.4.1.265]. Catalysed by alpha-1,3-glucosyltransferase (ALG8, K03849).
Step 15: (Glc)2 (GlcNAc)2 (Man)9 (PP-Dol)1 <=> (Glc)3 (GlcNAc)2 (Man)9 (PP-Dol)1. Reaction R06264: Dolichyl D-glucosyl phosphate + G10599 <=> Dolichyl phosphate + G00008 [EC 2.4.1.256, 2.4.1.-]. Catalysed by alpha-1,2-glucosyltransferase (ALG10, K03850).

Monolignol biosynthesis, phenylalanine/tyrosine => monolignol (module M00039):
Step 1: L-Phenylalanine <=> trans-Cinnamate. Reaction R00697: L-Phenylalanine <=> trans-Cinnamate + Ammonia [EC 4.3.1.24, 4.3.1.25]. Catalysed by phenylalanine ammonia-lyase (PAL, K10775); phenylalanine/tyrosine ammonia-lyase (PTAL, K13064).
Step 2: trans-Cinnamate <=> 4-Coumarate. Reaction R02253: trans-Cinnamate + [Reduced NADPH---hemoprotein reductase] + Oxygen <=> 4-Coumarate + [Oxidized NADPH---hemoprotein reductase] + H2O [EC 1.14.14.91]. Catalysed by trans-cinnamate 4-monooxygenase (CYP73A, K00487).
Step 3: New starting compound: L-Tyrosine <=> 4-Coumarate. Reaction R00737: L-Tyrosine <=> 4-Coumarate + Ammonia [EC 4.3.1.23, 4.3.1.25]. Catalysed by tyrosine ammonia-lyase (K10774); phenylalanine/tyrosine ammonia-lyase (PTAL, K13064).
Step 4: 4-Coumarate <=> p-Coumaroyl-CoA. Reaction R01616: ATP + 4-Coumarate + CoA <=> AMP + Diphosphate + p-Coumaroyl-CoA [EC 6.2.1.12]. Catalysed by 4-coumarate--CoA ligase (K01904).
Step 5: p-Coumaroyl-CoA <=> 4-Hydroxycinnamyl aldehyde. Reaction R01615: 4-Hydroxycinnamyl aldehyde + CoA + NADP+ <=> p-Coumaroyl-CoA + NADPH + H+ [EC 1.2.1.44]. Catalysed by cinnamoyl-CoA reductase (CCR, K09753).
Step 6: 4-Hydroxycinnamyl aldehyde <=> 4-Coumaryl alcohol. Reaction R07437: 4-Hydroxycinnamyl aldehyde + NADPH + H+ <=> 4-Coumaryl alcohol + NADP+ [EC 1.1.1.195]. Catalysed by cinnamyl-alcohol dehydrogenase (CAD, K00083); cinnamyl-alcohol dehydrogenase (K22395).
Step 7: From the product of step 4: p-Coumaroyl-CoA <=> 4-Coumaroylshikimate. Reaction R02416: p-Coumaroyl-CoA + Shikimate <=> CoA + 4-Coumaroylshikimate [EC 2.3.1.133]. Catalysed by shikimate O-hydroxycinnamoyltransferase (HCT, K13065).
Step 8: 4-Coumaroylshikimate <=> 5-O-Caffeoylshikimic acid. Reaction R06582: 4-Coumaroylshikimate + [Reduced NADPH---hemoprotein reductase] + Oxygen <=> 5-O-Caffeoylshikimic acid + [Oxidized NADPH---hemoprotein reductase] + H2O [EC 1.14.14.96]. Catalysed by 5-O-(4-coumaroyl)-D-quinate 3'-monooxygenase (CYP98A, C3'H, K09754).
Step 9: 5-O-Caffeoylshikimic acid <=> Caffeoyl-CoA. Reaction R07433: 5-O-Caffeoylshikimic acid + CoA <=> Caffeoyl-CoA + Shikimate [EC 2.3.1.133]. Catalysed by shikimate O-hydroxycinnamoyltransferase (HCT, K13065).
Step 10: Caffeoyl-CoA <=> Feruloyl-CoA. Reaction R01942: S-Adenosyl-L-methionine + Caffeoyl-CoA <=> S-Adenosyl-L-homocysteine + Feruloyl-CoA [EC 2.1.1.104]. Catalysed by caffeoyl-CoA O-methyltransferase (K00588).
Step 11: Feruloyl-CoA <=> Coniferyl aldehyde. Reaction R02193: Coniferyl aldehyde + CoA + NADP+ <=> Feruloyl-CoA + NADPH + H+ [EC 1.2.1.44]. Catalysed by cinnamoyl-CoA reductase (CCR, K09753).
Step 12: Coniferyl aldehyde <=> Coniferyl alcohol. Reaction R02593: Coniferyl alcohol + NADP+ <=> Coniferyl aldehyde + NADPH + H+ [EC 1.1.1.194, 1.1.1.195]. Catalysed by cinnamyl-alcohol dehydrogenase (CAD, K00083); cinnamyl-alcohol dehydrogenase (K22395).
Step 13: From the product of step 11: Coniferyl aldehyde <=> 5-Hydroxyconiferaldehyde. Reaction R06572: Coniferyl aldehyde + NADPH + H+ + Oxygen <=> 5-Hydroxyconiferaldehyde + NADP+ + H2O [EC 1.14.13.-]. Catalysed by ferulate-5-hydroxylase (CYP84A, F5H, K09755).
Step 14: 5-Hydroxyconiferaldehyde <=> Sinapoyl aldehyde. Reaction R06576: 5-Hydroxyconiferaldehyde + S-Adenosyl-L-methionine <=> Sinapoyl aldehyde + S-Adenosyl-L-homocysteine [EC 2.1.1.68]. Catalysed by caffeic acid 3-O-methyltransferase / acetylserotonin O-methyltransferase / flavone 3'-O-methyltransferase (COMT, K13066).
Step 15: Sinapoyl aldehyde <=> Sinapyl alcohol. Reaction R03918: Sinapyl alcohol + NADP+ <=> Sinapoyl aldehyde + NADPH + H+ [EC 1.1.1.195]. Catalysed by cinnamyl-alcohol dehydrogenase (CAD, K00083); cinnamyl-alcohol dehydrogenase (K22395).

Reductive citrate cycle (Arnon-Buchanan cycle) (module M00173):
Step 1: Acetyl-CoA <=> Pyruvate. Reaction R01196: 2 Reduced ferredoxin + Acetyl-CoA + CO2 + 2 H+ <=> 2 Oxidized ferredoxin + Pyruvate + CoA [EC 1.2.7.1, 1.2.7.11]. Catalysed by pyruvate ferredoxin oxidoreductase alpha subunit (porA, K00169); pyruvate ferredoxin oxidoreductase beta subunit (porB, K00170); pyruvate ferredoxin oxidoreductase delta subunit (porD, K00171); pyruvate ferredoxin oxidoreductase gamma subunit (porC, porG, K00172); 2-oxoglutarate/2-oxoacid ferredoxin oxidoreductase subunit alpha (korA, oorA, K00174); 2-oxoglutarate/2-oxoacid ferredoxin oxidoreductase subunit beta (korB, oorB, K00175); 2-oxoisovalerate/pyruvate ferredoxin oxidoreductase gamma subunit (vorG, porG, K00189); pyruvate-ferredoxin/flavodoxin oxidoreductase (por, nifJ, K03737). Alternatively: Reaction R10866: Pyruvate + CoA + Oxidized flavodoxin <=> Acetyl-CoA + CO2 + Reduced flavodoxin [EC 1.2.8.1, 1.2.7.-]. Catalysed by pyruvate-ferredoxin/flavodoxin oxidoreductase (por, nifJ, K03737); pyruvate synthase (flavodoxin) subunit A (porA, K28726); pyruvate synthase (flavodoxin) subunit B (porB, K28727); pyruvate synthase (flavodoxin) subunit C (porC, K28728); pyruvate synthase (flavodoxin) subunit D (porD, K28729).
Step 2: Pyruvate <=> Phosphoenolpyruvate. Reaction R00199: ATP + Pyruvate + H2O <=> AMP + Phosphoenolpyruvate + Orthophosphate [EC 2.7.9.2]. Catalysed by pyruvate, water dikinase (pps, ppsA, K01007). Alternatively: Reaction R00206: ATP + Pyruvate + Orthophosphate <=> AMP + Phosphoenolpyruvate + Diphosphate [EC 2.7.9.1]. Catalysed by pyruvate, orthophosphate dikinase (ppdK, K01006).
Step 3: Phosphoenolpyruvate <=> Oxaloacetate. Reaction R00345: Orthophosphate + Oxaloacetate <=> H2O + Phosphoenolpyruvate + CO2 [EC 4.1.1.31]. Catalysed by phosphoenolpyruvate carboxylase (ppc, K01595).
- Alternative to steps 2-3: Pyruvate <=> Oxaloacetate. Reaction R00344: ATP + Pyruvate + HCO3- <=> ADP + Orthophosphate + Oxaloacetate [EC 6.4.1.1]. Catalysed by pyruvate carboxylase (PC, pyc, K01958); pyruvate carboxylase subunit A (pycA, K01959); pyruvate carboxylase subunit B (pycB, K01960).
Step 4: Oxaloacetate <=> (S)-Malate. Reaction R00342: (S)-Malate + NAD+ <=> Oxaloacetate + NADH + H+ [EC 1.1.1.299, 1.1.1.37]. Catalysed by malate dehydrogenase (mdh, K00024); malate dehydrogenase (MDH1, K00025); malate dehydrogenase (MDH2, K00026).
Step 5: (S)-Malate <=> Fumarate. Reaction R01082 (fumD, fumA, fumB, fumC, fumE), as in step 12 of module M00376.
Step 6: Fumarate <=> Succinate. Reaction R02164 (frdA, SDHA, SDHB, SDHC, SDHD, sdhA, sdhB, sdhC, sdhD, frdB, frdC, frdD, SDH4), as in step 11 of module M00376. Alternatively: Reaction R00402: Succinate + NAD+ <=> Fumarate + NADH + H+ [EC 1.3.1.6]. Catalysed by NADH-dependent fumarate reductase subunit A (frdA, K18556); NADH-dependent fumarate reductase subunit B (frdB, K18557); NADH-dependent fumarate reductase subunit C (frdC, K18558); NADH-dependent fumarate reductase subunit D (frdD, K18559); NADH-dependent fumarate reductase subunit E (frdE, K18560); fumarate reductase (NADH) (frd, K28482).
Step 7: Succinate <=> Succinyl-CoA. Reaction R00405: ATP + Succinate + CoA <=> ADP + Orthophosphate + Succinyl-CoA [EC 6.2.1.5]. Catalysed by succinyl-CoA synthetase alpha subunit (sucD, K01902); succinyl-CoA synthetase beta subunit (sucC, K01903).
Step 8: Succinyl-CoA <=> 2-Oxoglutarate. Reaction R01197: 2 Reduced ferredoxin + Succinyl-CoA + CO2 + 2 H+ <=> 2 Oxidized ferredoxin + 2-Oxoglutarate + CoA [EC 1.2.7.11, 1.2.7.3]. Catalysed by 2-oxoglutarate/2-oxoacid ferredoxin oxidoreductase subunit alpha (korA, oorA, K00174); 2-oxoglutarate/2-oxoacid ferredoxin oxidoreductase subunit beta (korB, oorB, K00175); 2-oxoglutarate ferredoxin oxidoreductase subunit delta (korD, oorD, K00176); 2-oxoglutarate ferredoxin oxidoreductase subunit gamma (korC, oorC, K00177).
Step 9: 2-Oxoglutarate <=> Isocitrate. Reaction R00267: Isocitrate + NADP+ <=> 2-Oxoglutarate + CO2 + NADPH + H+ [EC 1.1.1.42]. Catalysed by isocitrate dehydrogenase (IDH1, IDH2, K00031).
Step 10: Isocitrate <=> cis-Aconitate. Reaction R01900: Isocitrate <=> cis-Aconitate + H2O [EC 4.2.1.3]. Catalysed by aconitate hydratase (ACO, K01681); aconitate hydratase 2 / 2-methylisocitrate dehydratase (acnB, K01682); aconitate hydratase A / 2-methylisocitrate dehydratase (acnA, K27802).
Step 11: cis-Aconitate <=> Citrate. Reaction R01325: Citrate <=> cis-Aconitate + H2O [EC 4.2.1.3]. Catalysed by aconitate hydratase (ACO, K01681); aconitate hydratase 2 / 2-methylisocitrate dehydratase (acnB, K01682); aconitate hydratase A / 2-methylisocitrate dehydratase (acnA, K27802).
Step 12: Citrate <=> (3S)-Citryl-CoA. Reaction R01322: ATP + Citrate + CoA <=> ADP + Orthophosphate + (3S)-Citryl-CoA [EC 6.2.1.18]. Catalysed by citryl-CoA synthetase large subunit (ccsA, K15232); citryl-CoA synthetase small subunit (ccsB, K15233).
Step 13: (3S)-Citryl-CoA <=> Oxaloacetate + Acetyl-CoA. Reaction R00354: (3S)-Citryl-CoA <=> Acetyl-CoA + Oxaloacetate [EC 4.1.3.34]. Catalysed by citryl-CoA lyase (ccl, K15234).
- Alternative to steps 12-13: Citrate <=> Acetyl-CoA. Reaction R00352: ATP + Citrate + CoA <=> ADP + Orthophosphate + Acetyl-CoA + Oxaloacetate [EC 2.3.3.8]. Catalysed by ATP citrate (pro-S)-lyase (ACLY, K01648); ATP-citrate lyase alpha-subunit (aclA, K15230); ATP-citrate lyase beta-subunit (aclB, K15231).

2-Oxocarboxylic acid chain extension, 2-oxoglutarate => 2-oxoadipate => 2-oxopimelate => 2-oxosuberate (module M00608):
Step 1: 2-Oxoglutarate + Acetyl-CoA <=> (R)-2-Hydroxybutane-1,2,4-tricarboxylate. Reaction R00271: Acetyl-CoA + H2O + 2-Oxoglutarate <=> (R)-2-Hydroxybutane-1,2,4-tricarboxylate + CoA [EC 2.3.3.14]. Catalysed by homocitrate synthase (LYS21, LYS20, K01655); homocitrate synthase NifV (nifV, K02594); methanogen homocitrate synthase (aksA, K10977).
Step 2: (R)-2-Hydroxybutane-1,2,4-tricarboxylate <=> (Z)-But-1-ene-1,2,4-tricarboxylate. Reaction R03444: (R)-2-Hydroxybutane-1,2,4-tricarboxylate <=> (Z)-But-1-ene-1,2,4-tricarboxylate + H2O [EC 4.2.1.114, 4.2.1.-]. Catalysed by methanogen homoaconitase large subunit (aksD, K16792); methanogen homoaconitase small subunit (aksE, K16793); homoaconitase (ACO2, K17450).
Step 3: (Z)-But-1-ene-1,2,4-tricarboxylate <=> Homoisocitrate. Reaction R04371: Homoisocitrate <=> (Z)-But-1-ene-1,2,4-tricarboxylate + H2O [EC 4.2.1.114, 4.2.1.36]. Catalysed by homoaconitate hydratase (LYS4, K01705); methanogen homoaconitase large subunit (aksD, K16792); methanogen homoaconitase small subunit (aksE, K16793).
- Alternative to steps 2-3: Reaction R09720: (R)-2-Hydroxybutane-1,2,4-tricarboxylate <=> Homoisocitrate [EC 4.2.1.114]. Catalysed by methanogen homoaconitase large subunit (aksD, K16792); methanogen homoaconitase small subunit (aksE, K16793).
Step 4: Homoisocitrate <=> 2-Oxoadipate. Reaction R01934: Homoisocitrate + NAD+ <=> 2-Oxoadipate + CO2 + NADH + H+ [EC 1.1.1.286, 1.1.1.87]. Catalysed by homoisocitrate dehydrogenase (LYS12, K05824); methanogen homoisocitrate dehydrogenase (aksF, K10978).
Step 5: 2-Oxoadipate + Acetyl-CoA <=> (R)-(Homo)2-citrate. Reaction R08331: 2-Oxoadipate + Acetyl-CoA + H2O <=> (R)-(Homo)2-citrate + CoA [EC 2.3.3.-]. Catalysed by methanogen homocitrate synthase (aksA, K10977).
Step 6: (R)-(Homo)2-citrate <=> cis-(Homo)2-aconitate. Reaction R10392: (R)-(Homo)2-citrate <=> cis-(Homo)2-aconitate + H2O [EC 4.2.1.114]. Catalysed by methanogen homoaconitase large subunit (aksD, K16792); methanogen homoaconitase small subunit (aksE, K16793).
Step 7: cis-(Homo)2-aconitate <=> (-)-threo-Iso(homo)2-citrate. Reaction R10393: cis-(Homo)2-aconitate + H2O <=> (-)-threo-Iso(homo)2-citrate [EC 4.2.1.114]. Catalysed by methanogen homoaconitase large subunit (aksD, K16792); methanogen homoaconitase small subunit (aksE, K16793).
- Alternative to steps 6-7: Reaction R10391: (R)-(Homo)2-citrate <=> (-)-threo-Iso(homo)2-citrate [EC 4.2.1.114]. Catalysed by methanogen homoaconitase large subunit (aksD, K16792); methanogen homoaconitase small subunit (aksE, K16793).
Step 8: (-)-threo-Iso(homo)2-citrate <=> 2-Oxopimelate. Reaction R08214: (-)-threo-Iso(homo)2-citrate + NAD+ <=> 2-Oxopimelate + CO2 + NADH + H+ [EC 1.1.1.-]. Catalysed by methanogen homoisocitrate dehydrogenase (aksF, K10978).
Step 9: 2-Oxopimelate + Acetyl-CoA <=> (R)-(Homo)3-citrate. Reaction R08332: 2-Oxopimelate + Acetyl-CoA + H2O <=> (R)-(Homo)3-citrate + CoA [EC 2.3.3.-]. Catalysed by methanogen homocitrate synthase (aksA, K10977).
Step 10: (R)-(Homo)3-citrate <=> cis-(Homo)3-aconitate. Reaction R10395: (R)-(Homo)3-citrate <=> cis-(Homo)3-aconitate + H2O [EC 4.2.1.114]. Catalysed by methanogen homoaconitase large subunit (aksD, K16792); methanogen homoaconitase small subunit (aksE, K16793).
Step 11: cis-(Homo)3-aconitate <=> (-)-threo-Iso(homo)3-citrate. Reaction R10396: cis-(Homo)3-aconitate + H2O <=> (-)-threo-Iso(homo)3-citrate [EC 4.2.1.114]. Catalysed by methanogen homoaconitase large subunit (aksD, K16792); methanogen homoaconitase small subunit (aksE, K16793).
- Alternative to steps 10-11: Reaction R10394: (R)-(Homo)3-citrate <=> (-)-threo-Iso(homo)3-citrate [EC 4.2.1.114]. Catalysed by methanogen homoaconitase large subunit (aksD, K16792); methanogen homoaconitase small subunit (aksE, K16793).
Step 12: (-)-threo-Iso(homo)3-citrate <=> 2-Oxosuberate. Reaction R08215: (-)-threo-Iso(homo)3-citrate + NAD+ <=> 2-Oxosuberate + CO2 + NADH + H+ [EC 1.1.1.-]. Catalysed by methanogen homoisocitrate dehydrogenase (aksF, K10978).

Aflatoxin biosynthesis, malonyl-CoA => aflatoxin B1 (module M00937):
Step 1: Malonyl-CoA <=> Norsolorinic acid anthrone. Reaction R10239: 7 Malonyl-CoA + Hexanoyl-[acp] <=> 7 CoA + Norsolorinic acid anthrone + Acyl-carrier protein + 7 CO2 + 2 H2O [EC 2.3.1.221]. Catalysed by noranthrone synthase (PKSA, K15316).
Step 2: Norsolorinic acid anthrone <=> Norsolorinic acid. Reaction R10224: Norsolorinic acid anthrone + Oxygen <=> Norsolorinic acid + H2O [EC 1.13.12.20]. Catalysed by noranthrone monooxygenase (HYPC, K17643).
Step 3: Norsolorinic acid <=> (1'S)-Averantin. Reaction R10309: (1'S)-Averantin + NADP+ <=> Norsolorinic acid + NADPH + H+ [EC 1.1.1.349]. Catalysed by norsolorinic acid ketoreductase (AFLD, NOR-1, K17644).
Step 4: (1'S)-Averantin <=> (1'S,5'S)-5'-Hydroxyaverantin. Reaction R10317: (1'S)-Averantin + [Reduced NADPH---hemoprotein reductase] + Oxygen <=> (1'S,5'S)-5'-Hydroxyaverantin + [Oxidized NADPH---hemoprotein reductase] + H2O [EC 1.14.14.116, 1.14.13.174]. Catalysed by averantin hydroxylase (AVNA, CYP60A1, K17645).
Step 5: (1'S,5'S)-5'-Hydroxyaverantin <=> 5'-Oxoaverantin. Reaction R10310: (1'S,5'S)-5'-Hydroxyaverantin + NAD+ <=> 5'-Oxoaverantin + NADH + H+ [EC 1.1.1.352]. Catalysed by 5'-hydroxyaverantin dehydrogenase (ADHA, K17652).
Step 6: From the product of step 3: (1'S)-Averantin => (1'S,5'R)-5'-Hydroxyaverantin. Reaction R10318: (1'S)-Averantin + [Reduced NADPH---hemoprotein reductase] + Oxygen <=> (1'S,5'R)-5'-Hydroxyaverantin + [Oxidized NADPH---hemoprotein reductase] + H2O [EC 1.14.14.116, 1.14.13.174]. Catalysed by averantin hydroxylase (AVNA, CYP60A1, K17645).
Step 7: (1'S,5'R)-5'-Hydroxyaverantin => 5'-Oxoaverantin. Reaction R10311: (1'S,5'R)-5'-Hydroxyaverantin + NAD+ <=> 5'-Oxoaverantin + NADH + H+ [EC 1.1.1.352]. Catalysed by 5'-hydroxyaverantin dehydrogenase (ADHA, K17652).
Step 8: 5'-Oxoaverantin <=> (1'S,5'S)-Averufin. Reaction R10475: 5'-Oxoaverantin <=> (1'S,5'S)-Averufin + H2O [EC 4.2.1.142]. Catalysed by 5'-oxoaverantin cyclase / versicolorin B synthase (VBS, K17646).
Step 9: (1'S,5'S)-Averufin <=> 1'-Hydroxyversicolorone. Reaction R10476: (1'S,5'S)-Averufin + NADPH + H+ + Oxygen <=> 1'-Hydroxyversicolorone + NADP+ + H2O. Catalysed by averufin monooxygenase (STCB, CYP62A1, K24440).
Step 10: 1'-Hydroxyversicolorone <=> Versiconal hemiacetal acetate. Reaction R10477: 1'-Hydroxyversicolorone + NADPH + H+ + Oxygen <=> Versiconal hemiacetal acetate + NADP+ + H2O. Catalysed by hydroxyversicolorone monooxygenase (STCW, K24855).
Step 11: Versiconal hemiacetal acetate <=> Versiconal. Reaction R10401: Versiconal hemiacetal acetate + H2O <=> Versiconal + Acetate [EC 3.1.1.94]. Catalysed by versiconal hemiacetal acetate esterase (ESTA, K17648).
Step 12: Versiconal <=> Versicolorin B. Reaction R10402: Versiconal <=> Versicolorin B + H2O [EC 4.2.1.143]. Catalysed by 5'-oxoaverantin cyclase / versicolorin B synthase (VBS, K17646).
Step 13: Versicolorin B <=> Versicolorin A. Reaction R10479: Versicolorin B + Oxygen + NADPH + H+ <=> Versicolorin A + NADP+ + 2 H2O. Catalysed by versicolorin B desaturase (STCL, CYP60B1, K24439).
Step 14: Reaction R10481: Versicolorin A <=> 6-Demethylsterigmatocystin. Catalysed by sterigmatocystin biosynthesis cytochrome P450 monooxygenase (AFLN, STCS, K24438); NADPH-dependent reductase (AFLM, K24856); oxidoreductase AflX (AFLX, K24857); oxidoreductase AflY (AFLY, K24858).
Step 15: 6-Demethylsterigmatocystin <=> Sterigmatocystin. Reaction R03112: S-Adenosyl-L-methionine + 6-Demethylsterigmatocystin <=> S-Adenosyl-L-homocysteine + Sterigmatocystin [EC 2.1.1.109]. Catalysed by demethylsterigmatocystin 6-O-methyltransferase (OMTB, dmtA, K17649).
Step 16: Sterigmatocystin <=> O-Methylsterigmatocystin. Reaction R03111: S-Adenosyl-L-methionine + Sterigmatocystin <=> S-Adenosyl-L-homocysteine + O-Methylsterigmatocystin [EC 2.1.1.110]. Catalysed by sterigmatocystin 8-O-methyltransferase (OMTA, K17650).
Step 17: O-Methylsterigmatocystin <=> Aflatoxin B1. Reaction R10319: O-Methylsterigmatocystin + 2 [Reduced NADPH---hemoprotein reductase] + 2 Oxygen <=> Aflatoxin B1 + 2 [Oxidized NADPH---hemoprotein reductase] + H2O + Methanol + CO2 [EC 1.14.14.117, 1.14.13.175]. Catalysed by aflatoxin B synthase (ORDA, CYP64A, K17651).

Ethylmalonyl pathway (module M00373):
Step 1: Acetyl-CoA <=> Acetoacetyl-CoA. Reaction R00238 (ACAT, fadA, ACAA2, HADHB, ACAA1), as in step 28 of module M00087.
Step 2: Acetoacetyl-CoA <=> (R)-3-Hydroxybutanoyl-CoA. Reaction R01977: (R)-3-Hydroxybutanoyl-CoA + NADP+ <=> Acetoacetyl-CoA + NADPH + H+ [EC 1.1.1.36]. Catalysed by acetoacetyl-CoA reductase (phbB, K00023).
Step 3: (R)-3-Hydroxybutanoyl-CoA <=> Crotonoyl-CoA. Reaction R03027: (R)-3-Hydroxybutanoyl-CoA <=> Crotonoyl-CoA + H2O [EC 4.2.1.55]. Catalysed by 3-hydroxybutyryl-CoA dehydratase (croR, K17865).
Step 4: Crotonoyl-CoA <=> (2S)-Ethylmalonyl-CoA. Reaction R09291: (2S)-Ethylmalonyl-CoA + NADP+ <=> Crotonoyl-CoA + CO2 + NADPH + H+ [EC 1.3.1.85]. Catalysed by crotonyl-CoA carboxylase/reductase (ccr, K14446).
Step 5: Reaction R09979: (2S)-Ethylmalonyl-CoA <=> (2R)-Ethylmalonyl-CoA [EC 5.1.99.1]. Catalysed by methylmalonyl-CoA/ethylmalonyl-CoA epimerase (MCEE, epi, K05606).
Step 6: Reaction R09292: (2R)-Ethylmalonyl-CoA <=> (2S)-Methylsuccinyl-CoA [EC 5.4.99.63]. Catalysed by ethylmalonyl-CoA mutase (ecm, K14447).
Step 7: (2S)-Methylsuccinyl-CoA <=> 2-Methylfumaryl-CoA. Reaction R09293: (2S)-Methylsuccinyl-CoA + Electron-transferring flavoprotein <=> 2-Methylfumaryl-CoA + Reduced electron-transferring flavoprotein [EC 1.3.8.12]. Catalysed by (2S)-methylsuccinyl-CoA dehydrogenase (mcd, K14448).
Step 8: 2-Methylfumaryl-CoA <=> L-erythro-3-Methylmalyl-CoA. Reaction R05076 (mch), as in step 16 of module M00376.
Step 9: L-erythro-3-Methylmalyl-CoA <=> Propanoyl-CoA + Glyoxylate. Reaction R00934 (mcl), as in step 15 of module M00376.
Step 10: Glyoxylate <=> L-Malyl-CoA. Reaction R00473 (mcl, aceB), as in step 14 of module M00376.
Step 11: L-Malyl-CoA <=> (S)-Malate. Reaction R10612: L-Malyl-CoA + H2O <=> (S)-Malate + CoA [EC 3.1.2.30]. Catalysed by (3S)-malyl-CoA thioesterase (mcl2, K14451); bifunctional (S)-malyl-CoA lyase/thioesterase (aceB, K19282).
Step 12: From the product of step 9: Propanoyl-CoA <=> (S)-Methylmalonyl-CoA. Reaction R01859 (acetyl-CoA/propionyl-CoA carboxylase, PCCA, PCCB, bccA, biotin carboxyl carrier protein, propionyl-CoA carboxylase, accD6, pccB, pccX, accD5, accE5), as in step 7 of module M00376.
Step 13: (S)-Methylmalonyl-CoA <=> (R)-Methylmalonyl-CoA. Reaction R02765 (MCEE), as in step 8 of module M00376.
Step 14: (R)-Methylmalonyl-CoA <=> Succinyl-CoA. Reaction R00833 (MUT, mcmA1, mcmA2), as in step 9 of module M00376.

Methylaspartate cycle (module M00740):
Step 1: Oxaloacetate + Acetyl-CoA <=> Citrate. Reaction R00351: Citrate + CoA <=> Acetyl-CoA + H2O + Oxaloacetate [EC 2.3.3.1, 2.3.3.16, 2.3.3.3, 2.3.3.5]. Catalysed by citrate synthase (CS, gltA, K01647); 2-methylcitrate synthase (prpC, K01659); citrate (Re)-synthase (K05942); 2-methylcitrate synthase (MCSA, K27797).
Step 2: Citrate <=> cis-Aconitate. Reaction R01325 (ACO, acnB, acnA), as in step 11 of module M00173.
Step 3: cis-Aconitate <=> Isocitrate. Reaction R01900 (ACO, acnB, acnA), as in step 10 of module M00173.
Step 4: Isocitrate <=> Oxalosuccinate. Reaction R01899: Isocitrate + NADP+ <=> Oxalosuccinate + NADPH + H+ [EC 1.1.1.42]. Catalysed by isocitrate dehydrogenase (IDH1, IDH2, K00031).
Step 5: Oxalosuccinate <=> 2-Oxoglutarate. Reaction R00268: Oxalosuccinate <=> 2-Oxoglutarate + CO2 [EC 1.1.1.42]. Catalysed by isocitrate dehydrogenase (IDH1, IDH2, K00031).
Step 6: 2-Oxoglutarate <=> L-Glutamate. Reaction R00248: L-Glutamate + NADP+ + H2O <=> 2-Oxoglutarate + Ammonia + NADPH + H+ [EC 1.4.1.13, 1.4.1.3, 1.4.1.4]. Catalysed by glutamate dehydrogenase (NAD(P)+) (GLUD1_2, gdhA, K00261); glutamate dehydrogenase (NADP+) (gdhA, K00262); glutamate synthase (NADPH) large chain (gltB, K00265); glutamate synthase (NADPH) small chain (gltD, K00266).
Step 7: L-Glutamate <=> L-threo-3-Methylaspartate. Reaction R00262: L-threo-3-Methylaspartate <=> L-Glutamate [EC 5.4.99.1]. Catalysed by methylaspartate mutase sigma subunit (glmS, mutS, K01846); methylaspartate mutase epsilon subunit (glmE, mutE, K19268).
Step 8: L-threo-3-Methylaspartate <=> Mesaconate. Reaction R03696: L-threo-3-Methylaspartate <=> Mesaconate + Ammonia [EC 4.3.1.2]. Catalysed by methylaspartate ammonia-lyase (mal, K04835).
Step 9: Mesaconate <=> 2-Methylfumaryl-CoA. Reaction R10904: Succinyl-CoA + Mesaconate <=> Succinate + 2-Methylfumaryl-CoA [EC 2.8.3.26]. Catalysed by succinyl-CoA:mesaconate CoA transferase (mct, K19280).
Step 10: 2-Methylfumaryl-CoA <=> L-erythro-3-Methylmalyl-CoA. Reaction R05076 (mch), as in step 16 of module M00376.
Step 11: L-erythro-3-Methylmalyl-CoA <=> Glyoxylate. Reaction R00934 (mcl), as in step 15 of module M00376.
Step 12: Glyoxylate + Acetyl-CoA <=> L-Malyl-CoA. Reaction R00473 (mcl, aceB), as in step 14 of module M00376.
Step 13: L-Malyl-CoA <=> (S)-Malate. Reaction R10612 (mcl2, aceB), as in step 11 of module M00373.
Step 14: (S)-Malate <=> Oxaloacetate. Reaction R00342 (mdh, MDH1, MDH2), as in step 4 of module M00173.

Reductive pentose phosphate cycle (Calvin cycle) (module M00165):
Step 1: CO2 + D-Ribulose 1,5-bisphosphate <=> 3-Phospho-D-glycerate. Reaction R00024: D-Ribulose 1,5-bisphosphate + CO2 + H2O <=> 2 3-Phospho-D-glycerate [EC 4.1.1.39]. Catalysed by ribulose-bisphosphate carboxylase large chain (rbcL, cbbL, K01601); ribulose-bisphosphate carboxylase small chain (rbcS, cbbS, K01602).
Step 2: 3-Phospho-D-glycerate <=> 3-Phospho-D-glyceroyl phosphate. Reaction R01512: ATP + 3-Phospho-D-glycerate <=> ADP + 3-Phospho-D-glyceroyl phosphate [EC 2.7.2.3]. Catalysed by phosphoglycerate kinase (PGK, pgk, K00927).
Step 3: 3-Phospho-D-glyceroyl phosphate <=> D-Glyceraldehyde 3-phosphate. Reaction R01061: D-Glyceraldehyde 3-phosphate + Orthophosphate + NAD+ <=> 3-Phospho-D-glyceroyl phosphate + NADH + H+ [EC 1.2.1.12, 1.2.1.59]. Catalysed by glyceraldehyde 3-phosphate dehydrogenase (phosphorylating) (GAPDH, gapA, K00134); glyceraldehyde-3-phosphate dehydrogenase (NAD(P)+) (phosphorylating) (gap2, gapB, K00150); glyceraldehyde-3-phosphate dehydrogenase (phosphorylating), spermatogenic (GAPDHS, K10705). Alternatively: Reaction R01063: D-Glyceraldehyde 3-phosphate + Orthophosphate + NADP+ <=> 3-Phospho-D-glyceroyl phosphate + NADPH + H+ [EC 1.2.1.13, 1.2.1.59]. Catalysed by glyceraldehyde-3-phosphate dehydrogenase (NAD(P)+) (phosphorylating) (gap2, gapB, K00150); glyceraldehyde-3-phosphate dehydrogenase (NADP+) (phosphorylating) (GAPA, K05298).
Step 4: Reaction R01015: D-Glyceraldehyde 3-phosphate <=> Glycerone phosphate [EC 5.3.1.1]. Catalysed by triosephosphate isomerase (TIM) (TPI, tpiA, K01803).
Step 5: D-Glyceraldehyde 3-phosphate + Glycerone phosphate <=> D-Fructose 1,6-bisphosphate. Reaction R01068: D-Fructose 1,6-bisphosphate <=> Glycerone phosphate + D-Glyceraldehyde 3-phosphate [EC 4.1.2.13]. Catalysed by fructose 1,6-bisphosphate aldolase/phosphatase (fbp, K01622); fructose-bisphosphate aldolase, class I (ALDO, K01623); fructose-bisphosphate aldolase, class II (FBA, fbaA, K01624); fructose-bisphosphate aldolase, class I (fbaB, K11645); fructose-bisphosphate aldolase / 6-deoxy-5-ketofructose 1-phosphate synthase (K16305); fructose-bisphosphate aldolase / 2-amino-3,7-dideoxy-D-threo-hept-6-ulosonate synthase (K16306).
Step 6: D-Fructose 1,6-bisphosphate <=> D-Fructose 6-phosphate. Reaction R00762: D-Fructose 1,6-bisphosphate + H2O <=> D-Fructose 6-phosphate + Orthophosphate [EC 3.1.3.11]. Catalysed by fructose-1,6-bisphosphatase I / sedoheptulose-1,7-bisphosphatase (fbp-SEBP, K01086); fructose 1,6-bisphosphate aldolase/phosphatase (fbp, K01622); fructose-1,6-bisphosphatase II (glpX, K02446); fructose-1,6-bisphosphatase I (FBP, fbp, K03841); fructose-1,6-bisphosphatase III (fbp3, K04041); fructose-1,6-bisphosphatase II / sedoheptulose-1,7-bisphosphatase (glpX-SEBP, K11532); fructose-bisphosphatase (gpm2, K28849).
Step 7: Reaction R01067: D-Fructose 6-phosphate + D-Glyceraldehyde 3-phosphate <=> D-Erythrose 4-phosphate + D-Xylulose 5-phosphate [EC 2.2.1.1]. Catalysed by transketolase (tktA, tktB, K00615).
Step 8: D-Erythrose 4-phosphate + Glycerone phosphate <=> Sedoheptulose 1,7-bisphosphate. Reaction R01829: Sedoheptulose 1,7-bisphosphate <=> Glycerone phosphate + D-Erythrose 4-phosphate [EC 4.1.2.13]. Catalysed by fructose-bisphosphate aldolase, class I (ALDO, K01623); fructose-bisphosphate aldolase, class II (FBA, fbaA, K01624); fructose-bisphosphate aldolase, class I (fbaB, K11645).
Step 9: From the product of step 7: D-Erythrose 4-phosphate + D-Fructose 6-phosphate <=> Sedoheptulose 7-phosphate + D-Glyceraldehyde 3-phosphate. Reaction R08575: Sedoheptulose 7-phosphate + D-Glyceraldehyde 3-phosphate <=> D-Erythrose 4-phosphate + D-Fructose 6-phosphate [EC 2.2.1.2]. Catalysed by transaldolase (TALDO1, talB, K00616); transaldolase / glucose-6-phosphate isomerase (tal-pgi, K13810).
Step 10: From the product of step 8: Sedoheptulose 1,7-bisphosphate <=> Sedoheptulose 7-phosphate. Reaction R01845: Sedoheptulose 1,7-bisphosphate + H2O <=> Sedoheptulose 7-phosphate + Orthophosphate [EC 3.1.3.11, 3.1.3.37]. Catalysed by fructose-1,6-bisphosphatase I / sedoheptulose-1,7-bisphosphatase (fbp-SEBP, K01086); sedoheptulose-bisphosphatase (K01100); fructose-1,6-bisphosphatase II / sedoheptulose-1,7-bisphosphatase (glpX-SEBP, K11532).
Step 11: Reaction R01641: Sedoheptulose 7-phosphate + D-Glyceraldehyde 3-phosphate <=> D-Ribose 5-phosphate + D-Xylulose 5-phosphate [EC 2.2.1.1]. Catalysed by transketolase (tktA, tktB, K00615).
Step 12: Reaction R01056: D-Ribose 5-phosphate <=> D-Ribulose 5-phosphate [EC 5.3.1.6]. Catalysed by ribose 5-phosphate isomerase A (rpiA, K01807); ribose 5-phosphate isomerase B (rpiB, K01808).
Step 13: From the product of step 11: D-Xylulose 5-phosphate <=> D-Ribulose 5-phosphate. Reaction R01529: D-Ribulose 5-phosphate <=> D-Xylulose 5-phosphate [EC 5.1.3.1]. Catalysed by ribulose-phosphate 3-epimerase (rpe, RPE, K01783).
Step 14: D-Ribulose 5-phosphate <=> D-Ribulose 1,5-bisphosphate. Reaction R01523: ATP + D-Ribulose 5-phosphate <=> ADP + D-Ribulose 1,5-bisphosphate [EC 2.7.1.19]. Catalysed by phosphoribulokinase (PRK, prk, K00855); phosphoribulokinase (prkA_B, K28462).

Tetrahydrofolate biosynthesis, GTP => THF (module M00126):
Step 1: GTP <=> Formamidopyrimidine nucleoside triphosphate. Reaction R00428: GTP + H2O <=> Formamidopyrimidine nucleoside triphosphate [EC 3.5.4.16]. Catalysed by GTP cyclohydrolase IA (GCH1, folE, K01495); GTP cyclohydrolase IB (folE2, K09007); GTP cyclohydrolase I (K22391).
Step 2: Formamidopyrimidine nucleoside triphosphate <=> 2,5-Diaminopyrimidine nucleoside triphosphate. Reaction R05046: Formamidopyrimidine nucleoside triphosphate + H2O <=> 2,5-Diaminopyrimidine nucleoside triphosphate + Formate [EC 3.5.4.16]. Catalysed by GTP cyclohydrolase IA (GCH1, folE, K01495); GTP cyclohydrolase IB (folE2, K09007); GTP cyclohydrolase I (K22391).
Step 3: Reaction R05048: 2,5-Diaminopyrimidine nucleoside triphosphate <=> 2,5-Diamino-6-(5'-triphosphoryl-3',4'-trihydroxy-2'-oxopentyl)-amino-4-oxopyrimidine [EC 3.5.4.16]. Catalysed by GTP cyclohydrolase IA (GCH1, folE, K01495); GTP cyclohydrolase IB (folE2, K09007); GTP cyclohydrolase I (K22391).
Step 4: 2,5-Diamino-6-(5'-triphosphoryl-3',4'-trihydroxy-2'-oxopentyl)-amino-4-oxopyrimidine <=> 7,8-Dihydroneopterin 3'-triphosphate. Reaction R04639: 7,8-Dihydroneopterin 3'-triphosphate + H2O <=> 2,5-Diamino-6-(5'-triphosphoryl-3',4'-trihydroxy-2'-oxopentyl)-amino-4-oxopyrimidine [EC 3.5.4.16]. Catalysed by GTP cyclohydrolase IA (GCH1, folE, K01495); GTP cyclohydrolase IB (folE2, K09007); GTP cyclohydrolase I (K22391).
Step 5: 7,8-Dihydroneopterin 3'-triphosphate <=> Dihydroneopterin phosphate. Reaction R04638: 7,8-Dihydroneopterin 3'-triphosphate + H2O <=> Dihydroneopterin phosphate + Diphosphate [EC 3.6.1.67]. Catalysed by dihydroneopterin triphosphate diphosphatase (nudB, ntpA, K08310); dihydroneopterin triphosphate pyrophosphohydrolase (folQ, K19965).
Step 6: Dihydroneopterin phosphate <=> 7,8-Dihydroneopterin. Reaction R04621: 7,8-Dihydroneopterin + Orthophosphate <=> Dihydroneopterin phosphate + H2O [EC 3.6.1.-].
- Alternative to steps 5-6: 7,8-Dihydroneopterin 3'-triphosphate <=> 7,8-Dihydroneopterin. Reaction R04620: 7,8-Dihydroneopterin 3'-triphosphate + 3 H2O <=> 7,8-Dihydroneopterin + 3 Orthophosphate [EC 3.1.3.1]. Catalysed by alkaline phosphatase (ALP, phoA, K01077); alkaline phosphatase D (phoD, K01113).
Step 7: 7,8-Dihydroneopterin <=> 6-(Hydroxymethyl)-7,8-dihydropterin. Reaction R03504: 7,8-Dihydroneopterin <=> Glycolaldehyde + 6-(Hydroxymethyl)-7,8-dihydropterin [EC 4.1.2.25]. Catalysed by 7,8-dihydroneopterin aldolase/epimerase/oxygenase (folB, K01633); dihydroneopterin aldolase (mptD, K09739); dihydroneopterin aldolase / 2-amino-4-hydroxy-6-hydroxymethyldihydropteridine diphosphokinase / dihydropteroate synthase (FOL1, K13939); dihydroneopterin aldolase / 2-amino-4-hydroxy-6-hydroxymethyldihydropteridine diphosphokinase (sulD, K13940).
Step 8: 6-(Hydroxymethyl)-7,8-dihydropterin <=> 6-Hydroxymethyl-7,8-dihydropterin diphosphate. Reaction R03503: ATP + 6-(Hydroxymethyl)-7,8-dihydropterin <=> AMP + 6-Hydroxymethyl-7,8-dihydropterin diphosphate [EC 2.7.6.3]. Catalysed by 2-amino-4-hydroxy-6-hydroxymethyldihydropteridine diphosphokinase (folK, K00950); 2-amino-4-hydroxy-6-hydroxymethyldihydropteridine diphosphokinase (mptE, K07142); dihydroneopterin aldolase / 2-amino-4-hydroxy-6-hydroxymethyldihydropteridine diphosphokinase / dihydropteroate synthase (FOL1, K13939); dihydroneopterin aldolase / 2-amino-4-hydroxy-6-hydroxymethyldihydropteridine diphosphokinase (sulD, K13940); 2-amino-4-hydroxy-6-hydroxymethyldihydropteridine diphosphokinase / dihydropteroate synthase (folKP, K13941).
Step 9: From the product of step 7: 6-(Hydroxymethyl)-7,8-dihydropterin <=> Dihydropteroate. Reaction R03066: 6-(Hydroxymethyl)-7,8-dihydropterin + 4-Aminobenzoate <=> Dihydropteroate + H2O [EC 2.5.1.15]. Catalysed by dihydropteroate synthase (folP, K00796); dihydroneopterin aldolase / 2-amino-4-hydroxy-6-hydroxymethyldihydropteridine diphosphokinase / dihydropteroate synthase (FOL1, K13939); 2-amino-4-hydroxy-6-hydroxymethyldihydropteridine diphosphokinase / dihydropteroate synthase (folKP, K13941); dihydropteroate synthase type 2 (sul2, K18824); dihydropteroate synthase type 3 (sul3, K18825); dihydropteroate synthase type 1 (sul1, K18974); dihydrofolate synthase / dihydropteroate synthase (folCP, K24102).
Step 10: From the product of step 8: 6-Hydroxymethyl-7,8-dihydropterin diphosphate <=> Dihydropteroate. Reaction R03067: 6-Hydroxymethyl-7,8-dihydropterin diphosphate + 4-Aminobenzoate <=> Diphosphate + Dihydropteroate [EC 2.5.1.15]. Catalysed by dihydropteroate synthase (folP, K00796); dihydroneopterin aldolase / 2-amino-4-hydroxy-6-hydroxymethyldihydropteridine diphosphokinase / dihydropteroate synthase (FOL1, K13939); 2-amino-4-hydroxy-6-hydroxymethyldihydropteridine diphosphokinase / dihydropteroate synthase (folKP, K13941); dihydropteroate synthase type 2 (sul2, K18824); dihydropteroate synthase type 3 (sul3, K18825); dihydropteroate synthase type 1 (sul1, K18974); dihydrofolate synthase / dihydropteroate synthase (folCP, K24102).
Step 11: Dihydropteroate <=> Dihydrofolate. Reaction R02237: ATP + Dihydropteroate + L-Glutamate <=> ADP + Orthophosphate + Dihydrofolate [EC 6.3.2.12, 6.3.2.17]. Catalysed by folylpolyglutamate synthase (FPGS, K01930); dihydrofolate synthase / folylpolyglutamate synthase (folC, K11754); dihydrofolate synthase (DHFS, K20457); dihydrofolate synthase / folylpolyglutamate synthase (folC2, K22099); dihydrofolate synthase / dihydropteroate synthase (folCP, K24102).
